Pathway: leukotriene B4 biosynthesis
Organism: Equus caballus (Horse)

Class: Lipid metabolism

Member: Cytosolic phospholipase A2, gene PLA2G4A, UniProt O77793, EC 3.1.1.4, 3.1.1.5
  a 1,2-diacyl-sn-glycero-3-phosphocholine + H2O => a 1-acyl-sn-glycero-3-phosphocholine + a fatty acid + H(+) [RHEA:15801]
  a 1-O-alkyl-2-acyl-sn-glycero-3-phosphocholine + H2O => a 1-O-alkyl-sn-glycero-3-phosphocholine + a fatty acid + H(+) [RHEA:36231]
  a 1-acyl-sn-glycero-3-phosphocholine + H2O => sn-glycerol 3-phosphocholine + a fatty acid + H(+) [RHEA:15177]
  1-hexadecanoyl-2-(5Z,8Z,11Z,14Z-eicosatetraenoyl)-sn-glycero-3-phosphocholine + H2O => 1-hexadecanoyl-sn-glycero-3-phosphocholine + (5Z,8Z,11Z,14Z)-eicosatetraenoate + H(+) [RHEA:40427]
  1,2-di-(5Z,8Z,11Z,14Z-eicosatetraenoyl)-sn-glycero-3-phosphocholine + H2O => 1-(5Z,8Z,11Z,14Z-eicosatetraenoyl)-sn-glycero-3-phosphocholine + (5Z,8Z,11Z,14Z)-eicosatetraenoate + H(+) [RHEA:41075]
  1-octadecanoyl-2-(5Z,8Z,11Z,14Z-eicosatetraenoyl)-sn-glycero-3-phosphocholine + H2O => 1-octadecanoyl-sn-glycero-3-phosphocholine + (5Z,8Z,11Z,14Z)-eicosatetraenoate + H(+) [RHEA:40519]
  1-hexadecanoyl-2-(9Z,12Z-octadecadienoyl)-sn-glycero-3-phosphocholine + H2O => (9Z,12Z)-octadecadienoate + 1-hexadecanoyl-sn-glycero-3-phosphocholine + H(+) [RHEA:40811]
  1-octadecanoyl-2-(9Z,12Z,15Z-octadecatrienoyl)-sn-glycero-3-phosphocholine + H2O => (9Z,12Z,15Z)-octadecatrienoate + 1-octadecanoyl-sn-glycero-3-phosphocholine + H(+) [RHEA:41307]
  1-(5Z,8Z,11Z,14Z-eicosatetraenoyl)-2-hexadecanoyl-sn-glycero-3-phosphocholine + H2O => 1-(5Z,8Z,11Z,14Z-eicosatetraenoyl)-sn-glycero-3-phosphocholine + hexadecanoate + H(+) [RHEA:41071]
  1-O-hexadecyl-2-(5Z,8Z,11Z,14Z)-eicosatetraenoyl-sn-glycero-3-phosphocholine + H2O => 1-O-hexadecyl-sn-glycero-3-phosphocholine + (5Z,8Z,11Z,14Z)-eicosatetraenoate + H(+) [RHEA:41067]
  1,2-di-(9Z-octadecenoyl)-sn-glycero-3-phospho-(1'-sn-glycerol) + H2O => 1-(9Z-octadecenoyl)-sn-glycero-3-phospho-(1'-sn-glycerol) + (9Z)-octadecenoate + H(+) [RHEA:41123]
  1-octadecanoyl-2-(5Z,8Z,11Z,14Z-eicosatetraenoyl)-sn-glycero-3-phosphate + H2O => 1-octadecanoyl-sn-glycero-3-phosphate + (5Z,8Z,11Z,14Z)-eicosatetraenoate + H(+) [RHEA:40451]
  1-hexadecanoyl-sn-glycero-3-phosphocholine + H2O => sn-glycerol 3-phosphocholine + hexadecanoate + H(+) [RHEA:40435]
  2-(prostaglandin E2)-sn-glycero-3-phosphoethanolamine + H2O => sn-glycero-3-phosphoethanolamine + prostaglandin E2 + H(+) [RHEA:53704]
  2-[(15S)-hydroxy-(5Z,8Z,11Z,13E)-eicosatetraenoyl]-sn-glycero-3-phosphocholine + H2O => (15S)-hydroxy-(5Z,8Z,11Z,13E)-eicosatetraenoate + sn-glycerol 3-phosphocholine + H(+) [RHEA:53700]
  2-[(15R)-hydroxy-(5Z,8Z,11Z,13E)-eicosatetraenoyl]-sn-glycero-3-phosphocholine + H2O => (15R)-hydroxy-(5Z,8Z,11Z,13E)-eicosatetraenoate + sn-glycerol 3-phosphocholine + H(+) [RHEA:53696]
  2-(prostaglandin E2)-sn-glycero-3-phosphocholine + H2O => prostaglandin E2 + sn-glycerol 3-phosphocholine + H(+) [RHEA:53692]
  2-[(11R)-hydroxy-(5Z,8Z,12E,14Z)-eicosatetraenoyl]-sn-glycero-3-phosphocholine + H2O => (11R)-hydroxy-(5Z,8Z,12E,14Z)-eicosatetraenoate + sn-glycerol 3-phosphocholine + H(+) [RHEA:53688]
  1-(5Z,8Z,11Z,14Z-eicosatetraenoyl)-2-O-hexadecyl-sn-glycero-3-phosphocholine + H2O => 2-O-hexadecyl-sn-glycero-3-phosphocholine + (5Z,8Z,11Z,14Z)-eicosatetraenoate + H(+) [RHEA:41271]
  1-octadecanoyl-2-(5Z,8Z,11Z,14Z-eicosatetraenoyl)-sn-glycero-3-phosphocholine + glycerol => 1-(5Z,8Z,11Z,14Z-eicosatetraenoyl)-glycerol + 1-octadecanoyl-sn-glycero-3-phosphocholine [RHEA:41099]
  1-octadecanoyl-2-(9Z,12Z,15Z-octadecatrienoyl)-sn-glycero-3-phosphocholine + glycerol => 1-(9Z,12Z,15Z-octadecatrienoyl)-glycerol + 1-octadecanoyl-sn-glycero-3-phosphocholine [RHEA:41087]
  Regulation: Activated by cytosolic calcium, which is necessary for binding to membrane lipids. Activated by phosphorylation in response to mitogenic stimuli.
  Location: Cytoplasm. Golgi apparatus membrane. Nucleus envelope
  Evidence for the pathway: by similarity
